A KEGG ortholog group

## Reactions catalysed
* Protein N(pi)-phospho-L-histidine + D-Glucose <=> Protein histidine + alpha-D-Glucose 6-phosphate (R02738)
* Protein N(pi)-phospho-L-histidine + Maltose <=> Protein histidine + Maltose 6'-phosphate (R04111)

## Pathways
* Glycolysis / Gluconeogenesis (map00010)
* Starch and sucrose metabolism (map00500)
* Amino sugar and nucleotide sugar metabolism (map00520)
* Metabolic pathways (map01100)
* Phosphotransferase system (PTS) (map02060)

## Functional classification
* KEGG Orthology (KO) > Brite Hierarchies > Protein families: signaling and cellular processes > Transporters
* Enzymes > 2. Transferases > 2.7  Transferring phosphorus-containing groups > 2.7.1  Phosphotransferases with an alcohol group as acceptor > 2.7.1.199  protein-Npi-phosphohistidine---D-glucose phosphotransferase
* Enzymes > 2. Transferases > 2.7  Transferring phosphorus-containing groups > 2.7.1  Phosphotransferases with an alcohol group as acceptor > 2.7.1.208  protein-Npi-phosphohistidine---maltose phosphotransferase
* Transporters > Phosphotransferase system (PTS) > Enzyme II > Maltose/glucose-specific II component

This ortholog is maltose/glucose PTS system EIICB component.
KEGG ortholog K02791
Symbol: malX
EC: 2.7.1.199, 2.7.1.208

## Genes in model organisms
* Escherichia coli K-12 MG1655: malX

## Cross-references
* COG: COG1263 COG1264
* GO: 0008982
* TC: 4.A.1.1.3

## References
* Reidl J and Boos W. The malX malY operon of Escherichia coli encodes a novel enzyme II of the phosphotransferase system recognizing glucose and maltose and an enzyme abolishing the endogenous induction of the maltose system. J Bacteriol 173:4862-76 (1991) PMID:1856179
